Category: Hyper-Immunoglobulin E Syndrome, Autosomal Dominant
Organism: Homo sapiens
Source: DisGeNet, disease

Members (3):
- DOCK8, IFNG, STAT3